Perillic acid
KEGG compound C11924

Properties:
  Formula: C10H14O2
  Exact mass: 166.0994
  Mol weight: 166.22

Reactions:
  Perillyl aldehyde + H2O + NAD+ <=> Perillic acid + NADH + H+ (R06366, EC 1.2.1.3)
  Perillic acid + CoA + ATP <=> Perillyl-CoA + H2O + ADP + Orthophosphate (R06367, EC 6.2.1.-)
  Perillic acid + CoA + ATP <=> Perillyl-CoA + H2O + AMP + Diphosphate (R06368, EC 6.2.1.-)

Pathways:
  Limonene and pinene degradation (map00903)

Classification:
  Lipids > PR  Prenol lipids > PR01 Isoprenoids > PR0102 C10 isoprenoids (monoterpenes) > PR010209 Menthane monoterpenoids
  Phytochemical compounds > Terpenoids > Monoterpenoids (C10) > Cyclic monoterpenes

Cross-references:
  CAS: 7694-45-3
  PubChem: 14085
  ChEBI: 36999
  LIPIDMAPS: LMPR0102090041
  KNApSAcK: C00010870
  J-GLOBAL: J13.588G
